# glucan 1,3-alpha-glucosidase
EC 3.2.1.84
Class: Hydrolases > Glycosylases > Glycosidases, i.e. enzymes that hydrolyse O- and S-glycosyl compounds
Systematic name: 3-alpha-D-glucan 3-glucohydrolase
Also called: exo-1,3-alpha-glucanase; glucosidase II; 1,3-alpha-D-glucan 3-glucohydrolase

[Reaction]
- Hydrolysis of terminal (1->3)-alpha-D-glucosidic links in (1->3)-alpha-D-glucans

[Comment]
- Does not act on nigeran.

[History]
- EC 3.2.1.84 created 1972

[References]
- Zonneveld BJ. A new type of enzyme, and exo-splitting  -1,3 glucanase from non-induced cultures of Aspergillus nidulans. Biochim Biophys Acta 258:541-7 (1972) PMID:4622000
